N2-Acetyl-L-aminoadipyl-delta-phosphate (cpd09350) in ModelSEED biochemistry

formula C8H11NO8P, charge -3, mass 281.0; SMILES CC(=O)N[C@@H](CCCC(=O)OP(=O)([O-])[O-])C(=O)[O-]; InChIKey ZSQUJRWIOUMROC-LURJTMIESA-K

Synonyms: N2acetyl-L-2-aminoadipate 6-phosphate; N2acetyl-alpha-aminoadipyl-delta-phosphate

KEGG C12987; MetaCyc N2ACETYL-ALPHA-NP

Formed in:
- ATP + N2-Acetyl-L-aminoadipate <=> ADP + N2-Acetyl-L-aminoadipyl-delta-phosphate (rxn04657, EC 2.7.2.-)
Consumed in:
- NADPH + H+ + N2-Acetyl-L-aminoadipyl-delta-phosphate <=> NADP + Phosphate + N2-Acetyl-L-aminoadipate semialdehyde (rxn04658, EC 1.2.1.-)